Curated chemical-gene interactions, Comparative Toxicogenomics Database
Organism: organism not stated

Effects on cell and tissue processes:
- the compound inhibits the reaction [AGT protein results in increased regulation of blood pressure], in Cardiovascular System (PMID 10082498)
- the compound inhibits the reaction [AGT protein results in increased vasoconstriction], in Coronary Vessels (PMID 15117835)

Compound: Irbesartan (MeSH D000077405)
